Organism: Mus musculus
Source: PhosphoSitePlus kinase-substrate dataset
Notation: residue and position, then seven residues on each side, with modifiable residues in lower case

Substrates (5):
- Aicda (activation-induced cytidine deaminase): S3 _____MDsLLMKQKK (in vitro, human kinase); T140 GVQIGIMtFKDYFYC in APOBEC2 (in vitro, human kinase)
- Apbb1 (amyloid beta precursor protein binding family B member 1): S459 VWGVGRDsGSNRDFA in PID (in vitro); S459 VWGVGRDsGSNRDFA in PID (in vivo, human kinase)
- Ezr (ezrin): T567 QGRDKYKtLRQIRQG in ERM_C (in vivo and in vitro, human kinase)
- Irak1 (interleukin-1 receptor-associated kinase 1): T66 CERSEQRtASVLWPW in Death (in vitro, human kinase)
- Ric8a (RIC8 guanine nucleotide exchange factor A): S501 VIQPMGMsPRGHLTS in Ric8 (in vivo and in vitro)

Kinase: Prkci (protein kinase C, iota)
